Pathway: UMP biosynthesis via de novo pathway
Organism: Bacteroides thetaiotaomicron (strain ATCC 29148 / DSM 2079 / JCM 5827 / CCUG 10774 / NCTC 10582 / VPI-5482 / E50)

Class: Pyrimidine metabolism

Sub-pathway: (S)-dihydroorotate from bicarbonate
Step 2 of 3: Aspartate carbamoyltransferase catalytic subunit, gene pyrB (BT_0742), UniProt Q8A9S3, EC 2.1.3.2
  carbamoyl phosphate + L-aspartate = N-carbamoyl-L-aspartate + phosphate + H(+) [RHEA:20013]
  Function: Catalyzes the condensation of carbamoyl phosphate and aspartate to form carbamoyl aspartate and inorganic phosphate, the committed step in the de novo pyrimidine nucleotide biosynthesis pathway.
  Evidence for the pathway: by sequence model

Sub-pathway: orotate from (S)-dihydroorotate (NAD(+) route)
Step 1 of 1: Dihydroorotate dehydrogenase B (NAD(+)), catalytic subunit, gene pyrD (BT_0892), UniProt Q8A9C3, EC 1.3.1.14
  (S)-dihydroorotate + NAD(+) = orotate + NADH + H(+) [RHEA:13513]
  Cofactors: FMN
  Location: Cytoplasm
  Function: Catalyzes the conversion of dihydroorotate to orotate with NAD(+) as electron acceptor.

Sub-pathway: UMP from orotate
Step 1 of 2: Orotate phosphoribosyltransferase, gene pyrE (BT_3731), UniProt Q8A1D5, EC 2.4.2.10
  orotidine 5'-phosphate + diphosphate = orotate + 5-phospho-alpha-D-ribose 1-diphosphate [RHEA:10380]
  Cofactors: Mg(2+)
  Evidence for the pathway: by sequence model
Step 2 of 2: Orotidine 5'-phosphate decarboxylase, gene pyrF (BT_4209), UniProt Q8A012, EC 4.1.1.23
  orotidine 5'-phosphate + H(+) = UMP + CO2 [RHEA:11596]
  Evidence for the pathway: by sequence model
